Reaction: dTDP-D-glucose <-> H2O + dTDP-4-dehydro-6-deoxy-D-glucose (SABIO-RK)

Aneurinibacillus thermoaerophilus: dTDP-glucose 4,6-dehydratase (EC 4.2.1.46), rmlB (Q93F85). Source: Homologs of the Rml enzymes from Salmonella enterica are responsible for dTDP-beta-L-rhamnose biosynthesis in the gram-positive thermophile Aneurinibacillus thermoaerophilus DSM 10155 (PMID 12147463).
  dTDP-D-glucose => H2O + dTDP-4-dehydro-6-deoxy-D-glucose; rate law Michaelis-Menten; recombinant; pH 7.5, 25 °C; kcat 1.9 ± 0.079 s^-1, concentration(dTDP-D-glucose) 3.6e-06 to 5.5e-05 M, Km(dTDP-D-glucose) 1.2e-05 ± 1.6e-06 M
Escherichia coli: dTDP-glucose 4,6-dehydratase (EC 4.2.1.46).
  dTDP-D-glucose => H2O + dTDP-4-dehydro-6-deoxy-D-glucose; rate law Michaelis-Menten; pH 7.6, 38 °C; Km(dTDP-D-glucose) 2.7e-05 M, concentration(dTDP-D-glucose) 0 to 0.0023 M, Vmax 3.333e-05 mol s^-1 g^-1
Escherichia coli: dTDP-glucose 4,6-dehydratase (EC 4.2.1.46), rfbB (P55293). Source: The mechanism of 6-deoxyhexose synthesis. 3. Purification of deosythymidine diphosphate-glucose oxidoreductase (PMID 4309149).
  dTDP-D-glucose => H2O + dTDP-4-dehydro-6-deoxy-D-glucose; pH 8, 37 °C; Km(dTDP-D-glucose) 7e-05 M, Vmax 1.444e-05 M s^-1, concentration(dTDP-D-glucose) 3e-05 to 0.0004 M